superpathway of tetrathionate reduction (Salmonella typhimurium) (MetaCyc pathway)

5 reactions in ModelSEED biochemistry, ordered through shared intermediates.

1. Tetrathionate + Donor-H2 <=> 2 H2S2O3 + Acceptor
  tetrathinate reductase (disproportionating), rxn24854; EC 1.97.1.-
2. 2 H+ [outside] + Tetrathionate [outside] + Donor-H2 [inside] <=> 2 H+ [inside] + 2 H2S2O3 [outside] + Acceptor [inside]
  tetrathinate reductase (disproportionating), rxn47978; EC 1.21.99.M4
3. H2S + 2 ETR-Quinones + DsrC-L-Cysteine <=> 2 ETR-Quinols + DsrC-trisulfides
  unnamed reaction, rxn40961; EC 1.8.5.M1
4. 3 H2O + Acceptor + DsrC-trisulfides <=> 2 H+ + Sulfite + Donor-H2 + DsrC-L-Cysteine
  unnamed reaction, rxn47581
5. H+ + Sulfite + H2S + Menaquinones <=> H2S2O3 + Menaquinols
  unnamed reaction, rxn42407

Classes: Tetrathionate Reduction; Sulfur Compound Metabolism; Inorganic Nutrient Metabolism; Generation of Precursor Metabolite and Energy; Degradation/Utilization/Assimilation

Contains: tetrathionate reduction I (to thiosulfate); thiosulfate disproportionation III (quinone)